RHEA:71731: tartrate(in) + citrate(out) = tartrate(out) + citrate(in)

Left side:
- tartrate [2,3-dihydroxybutanedioate] (inside): CHEBI:30929; formula C4H4O6, charge -2; SMILES O=C([O-])C(O)C(O)C(=O)[O-]
- citrate [citrate(3−)] (outside): CHEBI:16947; formula C6H5O7, charge -3; SMILES O=C([O-])CC(O)(CC(=O)[O-])C(=O)[O-]
Right side:
- tartrate [2,3-dihydroxybutanedioate] (outside): CHEBI:30929; formula C4H4O6, charge -2; SMILES O=C([O-])C(O)C(O)C(=O)[O-]
- citrate [citrate(3−)] (inside): CHEBI:16947; formula C6H5O7, charge -3; SMILES O=C([O-])CC(O)(CC(=O)[O-])C(=O)[O-]
Reaction SMILES (left to right): O=C([O-])C(O)C(O)C(=O)[O-].O=C([O-])CC(O)(CC(=O)[O-])C(=O)[O-]>>O=C([O-])C(O)C(O)C(=O)[O-].O=C([O-])CC(O)(CC(=O)[O-])C(=O)[O-]
Status: approved, transport across a membrane, chemically balanced.

Literature: PMID:9696764
